Reaction: S-Adenosyl-L-methionine + Selenohomocysteine <-> S-Adenosyl-L-homocysteine + Selenomethionine (SABIO-RK)

Astragalus bisulcatus: selenocysteine Se-methyltransferase (EC 2.1.1.280), SMTA (P56707). Source: A family of S-methylmethionine-dependent thiol/selenol methyltransferases. Role in selenium tolerance and evolutionary relation (PMID 10026151).
  S-Adenosyl-L-methionine + Selenohomocysteine => S-Adenosyl-L-homocysteine + Selenomethionine; recombinant; pH 6, 30 °C; concentration(Selenohomocysteine) 0 to 0.001 M, kcat 0.0074 s^-1, kcat/Km(Selenohomocysteine) 21 M^-1 s^-1
Astragalus bisulcatus: selenocysteine Se-methyltransferase (EC 2.1.1.280), SMTA (P56707). Source: On the mechanism of selenium tolerance in selenium-accumulating plants. Purification and characterization of a specific selenocysteine methyltransferase from cultured cells of Astragalus bisculatus (PMID 8706715).
  Selenohomocysteine + S-Adenosyl-L-methionine => Selenomethionine + S-Adenosyl-L-homocysteine; pH 6, 30 °C; Km(Selenohomocysteine) 0.0003 M
Escherichia coli: selenocysteine Se-methyltransferase (EC 2.1.1.280), mmuM (Q47690). Source: A family of S-methylmethionine-dependent thiol/selenol methyltransferases. Role in selenium tolerance and evolutionary relation (PMID 10026151).
  S-Adenosyl-L-methionine + Selenohomocysteine => S-Adenosyl-L-homocysteine + Selenomethionine; recombinant; pH 6.5, 30 °C; concentration(Selenohomocysteine) 0 to 0.001 M, Km(Selenohomocysteine) 4.3e-05 M, kcat/Km(Selenohomocysteine) 1.7e+04 M^-1 s^-1, kcat 0.74 s^-1